Category: Myosin light chains, class 1
Organism: Homo sapiens
Source: HGNC, mainclass

Members (5):
MYL1, MYL3, MYL4, MYL6, MYL6B